MNXR158540: Prostaglandin-Endoperoxide Synthase

Reaction: H(+) (MNXM1) + (5Z,8Z,11Z,14Z,17Z)-eicosapentaenoate (MNXM727959) + 2 O2 (MNXM735438) + NADPH (MNXM738702) = NADP(+) (MNXM5) + PGH3 (MNXM739957) + H2O (WATER)
Mass and charge balanced.

The same reaction in each source database:
- BiGG HMR_2581 (Prostaglandin-Endoperoxide Synthase): H2O H2O + Nicotinamide adenine dinucleotide phosphate + PGH3 = H+ + Nicotinamide adenine dinucleotide phosphate - reduced + 2 O2 O2 + Timnodonic acid C20:5, n-3
